# oligopeptide transport system permease protein
KEGG ortholog K15582
Symbol: oppC

## Pathways
beta-Lactam resistance (map01501)
ABC transporters (map02010)
Quorum sensing (map02024)

## Functional classification
KEGG Orthology (KO) > Brite Hierarchies > Protein families: signaling and cellular processes > Transporters
Transporters > ABC transporters, prokaryotic type > Peptide and nickel transporters > Oligopeptide transporter

## Genes in model organisms
Escherichia coli K-12 MG1655: oppC
Bacillus subtilis subsp. subtilis 168: oppC
Mycobacterium tuberculosis H37Rv: dppC

## Cross-references
COG: COG1173
TC: 3.A.1.5

## References
Doeven MK et al. Probing receptor-translocator interactions in the oligopeptide ABC transporter by fluorescence correlation spectroscopy. Biophys J 94:3956-65 (2008) doi:10.1529/biophysj.107.120964
Medrano MS et al. Regulators of expression of the oligopeptide permease A proteins of Borrelia burgdorferi. J Bacteriol 189:2653-9 (2007) doi:10.1128/JB.01760-06
Hiron A et al. Only one of four oligopeptide transport systems mediates nitrogen nutrition in Staphylococcus aureus. J Bacteriol 189:5119-29 (2007) doi:10.1128/JB.00274-07
Doeven MK et al. The binding specificity of OppA determines the selectivity of the oligopeptide ATP-binding cassette transporter. J Biol Chem 279:32301-7 (2004) doi:10.1074/jbc.M404343200
